MNXR182055: quinone reductase

Reaction: NADH + beta-dihydromenaquinone-9 = menaquinol-9 + NAD(+)
Not balanced or not checked.
Compounds:
- NADH (MNXM10; chebi:57945), C21H27N7O14P2, charge -2, SMILES NC(=O)C1=CN([C@@H]2O[C@H](COP(=O)([O-])OP(=O)([O-])OC[C@H]3O[C@@H](N4C=NC5=C4N=CN=C5N)[C@H](O)[C@@H]3O)[C@@H](O)[C@H]2O)C=CC1
- beta-dihydromenaquinone-9 (MNXM1370048; chebi:134607), C56H82O2, charge 0, SMILES CC(C)=CCC/C(C)=C/CC/C(C)=C/CC/C(C)=C/CC/C(C)=C/CC/C(C)=C/CC/C(C)=C/CCC(C)CCC/C(C)=C/CC1=C(C)C(=O)C2=C(C=CC=C2)C1=O
- menaquinol-9 (MNXM12234; chebi:84541), C56H82O2, charge 0, SMILES CC(C)=CCC/C(C)=C/CC/C(C)=C/CC/C(C)=C/CC/C(C)=C/CC/C(C)=C/CC/C(C)=C/CC/C(C)=C/CC/C(C)=C/CC1=C(C)C(O)=C2C=CC=CC2=C1O
- NAD(+) (MNXM8; chebi:57540), C21H26N7O14P2, charge -1, SMILES NC(=O)C1=CC=C[N+]([C@@H]2O[C@H](COP(=O)([O-])OP(=O)([O-])OC[C@H]3O[C@@H](N4C=NC5=C4N=CN=C5N)[C@H](O)[C@@H]3O)[C@@H](O)[C@H]2O)=C1
EC numbers: 1.6.5.2 (NAD(P)H dehydrogenase (quinone))

The same reaction in each source database:
- ModelSEED rxn36815 (quinone reductase; DT-diaphorase; NAD(P)H dehydrogenase; NAD(P)H dehydrogenase (quinone); NAD(P)H menadione reductase; NAD(P)H-quinone dehydrogenase; NAD(P)H-quinone oxidoreductase; NAD(P)H2 dehydrogenase (quinone); NAD(P)H: (quinone-acceptor)oxidoreductase; NAD(P)H: menadione oxidoreductase; NAD(P)H:(quinone-acceptor) oxidoreductase; NAD(P)H:quinone oxidoreductase; NADH-menadione reductase; NQO1; NQOR-RXN.c.metaexp.CPD-12126_CPD-9849_NAD_NADH; QR1; dehydrogenase, reduced nicotinamide adenine dinucleotide (phosphate, quinone); diaphorase; flavoprotein NAD(P)H-quinone reductase; menadione oxidoreductase; menadione reductase; naphthoquinone reductase; p-benzoquinone reductase; phylloquinone reductase; reduced NAD(P)H dehydrogenase; reduced nicotinamide-adenine dinucleotide (phosphate) dehydrogenase; viologen accepting pyridine nucleotide oxidoreductase; vitamin K reductase; vitamin-K reductase): NADH + MK-9(H2 = NAD + H+ + MKH2-9
- ModelSEED rxn36893 (quinone reductase; DT-diaphorase; NAD(P)H dehydrogenase; NAD(P)H dehydrogenase (quinone); NAD(P)H menadione reductase; NAD(P)H-quinone dehydrogenase; NAD(P)H-quinone oxidoreductase; NAD(P)H2 dehydrogenase (quinone); NAD(P)H: (quinone-acceptor)oxidoreductase; NAD(P)H: menadione oxidoreductase; NAD(P)H:(quinone-acceptor) oxidoreductase; NAD(P)H:quinone oxidoreductase; NADH-menadione reductase; NQO1; NQOR-RXN.d.metaexp.CPD-12126_CPD-9849_NAD_NADH; QR1; dehydrogenase, reduced nicotinamide adenine dinucleotide (phosphate, quinone); diaphorase; flavoprotein NAD(P)H-quinone reductase; menadione oxidoreductase; menadione reductase; naphthoquinone reductase; p-benzoquinone reductase; phylloquinone reductase; reduced NAD(P)H dehydrogenase; reduced nicotinamide-adenine dinucleotide (phosphate) dehydrogenase; viologen accepting pyridine nucleotide oxidoreductase; vitamin K reductase; vitamin-K reductase): NADH + MK-9(H2 = NAD + H+ + MKH2-9
